Possible Homo sapiens genes, matched automatically to the figure's text: GSDMD, AIM2, NLRP3
Possible Mus musculus genes, matched automatically to the figure's text: Gsdmd, Aim2, Nlrp3

Caption: NLRP3 and AIM2 inflammasome pathways. The NLRP3 inflammasome activation is mediated through two signals: Toll-like receptor (TLR)/tumor necrosis factor receptor (TNFR)-mediated NF-κB pathway activation or inflammasome complex assembly (NLRP3, ASC, and pro-caspase-1) triggered by particulate matter (lysosomal destabilization or cathepsin B release), mitochondrial ROS generation, intracellular calcium influx, or potassium efflux. The activated NLRP3 inflammasome promotes IL-1β and IL-18 maturation and induces pyroptotic cell death (osmotic lysis of cells). AIM2 inflammasome assembly is induced by the recognition of cytosolic DNA and leads to pyroptosis and IL-1β/IL-18 maturation
Paper: Crosstalks between inflammasome and autophagy in cancer. Chaeuk Chung, et al. J Hematol Oncol. 2020;13:100. PMC7376907, F2
Pathway figure: NLRP3 and AIM2 inflammasome pathways
